Nimodipine
organism not stated, Comparative Toxicogenomics Database, MeSH D009553

Nimodipine results in decreased susceptibility to protein:
- OXT (PMID 2339153)

Interactions in context:
- Carbamazepine affects the reaction [CYP3A4 protein results in increased metabolism of Nimodipine] (PMID 16269628)
- CYP3A4 protein results in increased metabolism of Nimodipine (PMID 16269628)
- Phenobarbital affects the reaction [CYP3A4 protein results in increased metabolism of Nimodipine] (PMID 16269628)
- Phenytoin affects the reaction [CYP3A4 protein results in increased metabolism of Nimodipine] (PMID 16269628)

Effects on cell and tissue processes:
- Nimodipine results in decreased regulation of blood pressure, in Blood Vessels (PMID 11182480)
